A lipid-related gene of Mus musculus (LIPID MAPS Proteome Database).

Similarity: Belongs to the nuclear hormone receptor family.
Similarity: Belongs to the nuclear hormone receptor family. NR3 subfamily.
Similarity: Contains nuclear receptor DNA-binding domain.
Subcellular Location: Nucleus .
GO function: sequence-specific DNA binding (IEA); sequence-specific DNA binding transcription factor activity (IEA); steroid binding (IEA); steroid hormone receptor activity (IEA); zinc ion binding (IEA)
GO process: embryonic placenta development (IMP); in utero embryonic development (IMP); stem cell maintenance (IMP); transcription, DNA-templated (IEA); trophectodermal cell proliferation (IMP); trophectodermal cellular morphogenesis (IMP)
GO component: nucleus (IEA)
Domains: Nuclear hormone receptor, ligand-binding; Nuclear hormone receptor, ligand-binding, core; Oestrogen receptor/oestrogen-related receptor; Oestrogen-related receptor; Steroid hormone receptor; Zinc finger, NHR/GATA-type; Zinc finger, nuclear hormone receptor-type

Name of this entry: Esrrb, estrogen related receptor, beta (Mus musculus).